Signaling pathways from three ER transmembrane stress sensors during unfolded protein response (UPR) in schizophrenia
Dysregulation of the unfolded protein response (UPR) in the dorsolateral prefrontal cortex in elderly patients with schizophrenia. Pitna Kim, et al. Mol Psychiatry. ;26(4):1321-1331. PMC7113111, Fig. 1

Signaling pathways from three ER transmembrane stress sensors during unfolded protein response (UPR) in schizophrenia. a ER stress stimulates the activation of the three ER transmembrane stress sensors, protein kinase RNA-like ER kinase (PERK), activating transcription factor-6 (ATF6), and inositol requiring enzyme 1α (IRE1α), that are involved in the unfolded protein response (UPR). a Under basal, unstressed conditions, the UPR sensors are present within the ER membrane. The heat shock protein BiP (Grp78) binds these receptors and prevents them from forming homodimers and from translocating out of the cell. b After dissociation of BiP, ATF6 translocates to the Golgi where it is cleaved and trafficked to the nucleus, while PERK and IRE1α form homodimers and autophosphorylate. Activation of the PERK pathway leads to phosphorylation of eukaryotic translation initiation factor 2α (eIF2α) and increased expression of activating transcription factor 4 (ATF4), while activation of the IRE1α pathway leads to unconventional mRNA splicing of the transcription factor x-box binding protein 1 (XBP1). In addition, IRE1α activation recruits TNF receptor associated factor 2 (TRAF2) and results in phosphorylation of apoptosis signal-regulating kinase 1 (ASK1), which then phosphorylates the transcription factor c-Jun N-terminal kinase (JNK). ATF6, ATF4, and spliced XBP1 (sXBP1) function as transcription factors of UPR target genes, such as ER chaperones, the ER quality control system (ERQC) and ER-associated degradation (ERAD)

Text mining of the figure suggests these Homo sapiens genes: ATF6, TRAF2, EIF2A, ATF4, UNK
